MNXR133906: nitronate monooxygenase

Reaction: 2 nitrite + 2 pentanal = 2 Pentyl-1-nitronate + O2
Not balanced or not checked.
EC numbers: 1.13.12.16 (nitronate monooxygenase)

The same reaction in each source database:
- SABIO-RK 9681: O2 + 2 Pentyl-1-nitronate = 2 Nitrite + 2 Pentanal
